VCAN: innate immunity interactions
Curated in InnateDB. Organism: Homo sapiens.

- CCL5 interacts with VCAN (physical association). solid phase assay, PMID 11083865
- CXCL10 interacts with VCAN (physical association). solid phase assay, PMID 11083865
- Complex of 103 interactors (physical association). anti bait coimmunoprecipitation, peripheral blood, PMID 22278372
- PF4 interacts with VCAN (physical association). solid phase assay, PMID 11083865
- VCAN interacts with CCL2 (physical association). solid phase assay, PMID 11083865
- VCAN interacts with CCL20 (physical association). solid phase assay, PMID 11083865
- VCAN interacts with CCL8 (physical association). solid phase assay, PMID 11083865
- VCAN interacts with CD44 (physical association). solid phase assay, epithelial cell, renal cell carcinoma cell line, PMID 10950950
- VCAN interacts with CXCL12 (physical association). solid phase assay, PMID 11083865
- VCAN interacts with SELL (physical association). coimmunoprecipitation, epithelial cell, renal cell carcinoma cell line, PMID 10221651; solid phase assay, epithelial cell, renal cell carcinoma cell line, PMID 10950950
- VCAN interacts with SELP (physical association). solid phase assay, epithelial cell, renal cell carcinoma cell line, PMID 10950950
- VCAN interacts with SELPLG (physical association). two hybrid, PMID 15522894